Reaction: CO2 (MNXM13) + propanoyl phosphate (MNXM1499) + H2O2 (MNXM732620) = 2-oxobutanoate (MNXM159) + H(+) (MNXM1) + O2 (MNXM735438) + phosphate (MNXM9)
Mass and charge balanced.
Compounds:
- CO2 (MNXM13; chebi:16526), CO2, charge 0, SMILES O=C=O
- propanoyl phosphate (MNXM1499; chebi:58933), C3H5O5P, charge -2, SMILES CCC(=O)OP(=O)([O-])[O-]
- H2O2 (MNXM732620; chebi:16240), H2O2, charge 0, SMILES [H]OO[H]
- 2-oxobutanoate (MNXM159; chebi:16763), C4H5O3, charge -1, SMILES CCC(=O)C(=O)[O-]
- H(+) (MNXM1; mnx:PROTON), H, charge 1, SMILES [H+]
- O2 (MNXM735438; chebi:15379), O2, charge 0, SMILES O=O
- phosphate (MNXM9; chebi:43474), HO4P, charge -2, SMILES [H]OP(=O)([O-])[O-]

The same reaction in each source database:
- KEGG: 2-Oxobutanoate + Orthophosphate + Oxygen <=> Propanoyl phosphate + CO2 + Hydrogen peroxide

Names: 2-oxobutanoate:oxygen 2-oxidoreductase (phosphorylating)
EC numbers: 1.2.3.-
Source identifiers: KEGG R00993
MetaNetX MNXR147113
